Caption: Partial least‐squares equation modeling. Solid lines indicate pathways that are significant at the 0.05 level of significance and dashed lines indicate pathways that are not significant. Asterisks following the pathway coefficients indicate the level of significance (*p < 0.05, **p < 0.01 and ***p < 0.001). The R 2 values attached to the factors represent the explanatory variables
Paper: Dynamics of Vegetation and Soil in Long‐Term Artificial Sand Control Projects in the Ulan Buh Desert. Benmo Li, et al. Ecol Evol. 2026 Mar;16(3). PMC13093299, F7
Pathway figure: Partial least‐squares equation modeling
